Organism: Thiobacillus denitrificans (strain ATCC 25259 / T1)

Sub-pathway: glycolate from 2-phosphoglycolate
Step 1 of 1: Phosphoglycolate phosphatase, gene Tbd_2229, UniProt Q3SGR5, EC 3.1.3.18
  2-phosphoglycolate + H2O = glycolate + phosphate [RHEA:14369]
  Cofactors: Mg(2+)
  Function: Specifically catalyzes the dephosphorylation of 2-phosphoglycolate. Is involved in the dissimilation of the intracellular 2-phosphoglycolate formed during the DNA repair of 3'-phosphoglycolate ends, a major class of DNA lesions induced by oxidative stress.
  Evidence for the pathway: by sequence model

Pathway: glycolate biosynthesis (organic acid metabolism) in Thiobacillus denitrificans (strain ATCC 25259 / T1).
